S-adenosyl-L-methionine biosynthesis in Saccharomyces cerevisiae (strain ATCC 204508 / S288c) (Baker's yeast)

Class: Amino-acid biosynthesis

Sub-pathway: S-adenosyl-L-methionine from L-methionine
Step 1 of 1: S-adenosylmethionine synthase 1, gene SAM1 (YLR180W), UniProt P10659, EC 2.5.1.6
  L-methionine + ATP + H2O = S-adenosyl-L-methionine + phosphate + diphosphate [RHEA:21080] PMID:3316224
  Cofactors: Mg(2+), K(+)
  Evidence for the pathway: experimental (PMID:3316224)
Step 1 of 1: S-adenosylmethionine synthase 2, gene SAM2 (YDR502C), UniProt P19358, EC 2.5.1.6
  L-methionine + ATP + H2O = S-adenosyl-L-methionine + phosphate + diphosphate [RHEA:21080] PMID:3072475
  Cofactors: Mg(2+), K(+)
  Function: Catalyzes the formation of S-adenosylmethionine from methionine and ATP. The reaction comprises two steps that are both catalyzed by the same enzyme: formation of S-adenosylmethionine (AdoMet) and triphosphate, and subsequent hydrolysis of the triphosphate.
  Evidence for the pathway: experimental (PMID:3072475)
